MNXR178568: RXN4KF-11496.c

Reaction: Oryzalexin S (MNXM128898) = endo-stemarene (MNXM511747)
Not balanced or not checked.

The same reaction in each source database:
- ModelSEED rxn28851 (RXN4KF-11496.c): endo-stemarene = oryzalexin S
